# Inebilizumab Drug Metabolism (SMP0129060)

Organism: Homo sapiens
Category: Metabolite Pathway / Metabolic

## Compounds and other labels in the diagram
Amino acids; Protein